EC 3.2.1.133: glucan 1,4-alpha-maltohydrolase (BRENDA) (part 2 of 4)

Park, S.H.; Kang, H.K.; Shim, J.H.; Woo, E.J.; Hong, J.S.; Kim, J.W.; Oh, B.H.; Lee, B.H.; Cha, H.; Park, K.H. Modulation of substrate preference of thermus maltogenic amylase by mutation of the residues at the interface of a dimer (2007), Biosci. Biotechnol. Biochem., 71, 1564-1567.
Organisms: Thermus sp.
Natural substrates and products: starch + H2O -> alpha-maltose + ?
Substrates and products: amylopectin + H2O -> alpha-maltose + ? (hydrolytic release of maltose residues, wild-type, double and triple mutant enzymes studied to determine substrate size and geometric shape of catalytic site); amylose + H2O -> alpha-maltose + ? (substrate size and geometric shape of catalytic site analyzed, wild-type, double and triple mutant enzymes tested, wild-type enzyme hydrolyzed amylose more favourably than amylopectin)
KM: lower affinity for binding of amylopectin but higher affinity for amylose in mutant enzymes demonstrated, sterospecific substrate binding properties of triple mutant enzyme determined by molecular modelling
Specific activity: kinetic properties determined towards amylose and amylopectin in wild-type, double and triple mutant enzymes, bicinchonimate method, determination of reducing sugars
Variants: G50I/D109E (double mutation, two main residues of the catalytic binding pocket, site-directed mutagenesis); G50I/D109E/V431I (triple mutation of three main residues of the catalytic binding pocket, site-directed mutagenesis)
Subunits: homodimer (SDS-PAGE)
Molecular weight: 66000 Da (SDS-PAGE, recombinant and wild-type protein)
Temperature optimum: 55 °C (assay at, wild-type, double and triple mutant enzymes analyzed)
Cloning: expressed in Escherichia coli MC1061, His-tagged, recombinant protein
Purification: wild-type and recombinant protein, gel filtration
Names used: glucan 1,4-alpha-maltohydrolase; maltogenic amylase; ThMA

Tang, S.Y.; Le, Q.T.; Shim, J.H.; Yang, S.J.; Auh, J.H.; Park, C.; Park, K.H. Enhancing thermostability of maltogenic amylase from Bacillus thermoalkalophilus ET2 by DNA shuffling (2006), FEBS J., 273, 3335-3345.
Organisms: Bacillus thermoalkalophilus, Bacillus thermoalkalophilus ET2
Protein: Q68KL3 [Bacillus thermoalkalophilus, Bacillus thermoalkalophilus ET2]
Natural substrates and products: starch + H2O -> alpha-maltose + ? [Bacillus thermoalkalophilus, Bacillus thermoalkalophilus ET2]
Substrates and products: beta-cyclodextrin + H2O -> alpha-maltose + ? (main product alpha-maltose) [Bacillus thermoalkalophilus, Bacillus thermoalkalophilus ET2]; pullulan + H2O -> panose + ? (main product panose) [Bacillus thermoalkalophilus, Bacillus thermoalkalophilus ET2]
Specific activity: kinetic properties determined in wild-type and mutant enzymes, relative activity indicated for several mutants from different lineages of DNA shuffling [Bacillus thermoalkalophilus]
Variants: N147D/F195L/N263S/D311G/A344V/F397S/N508D (mutant III-1, seven mutations, generated by random mutagenesis after three rounds of DNA shuffling and recombination, lineage of shuffling mutants indicated) [Bacillus thermoalkalophilus]; N147D/F195L/N263S/D311G/A344V/F397S/N508D/M375T (additional exchange M375T of mutant III-2 responsible for decreased specific activity, lineage of shuffling mutants shown) [Bacillus thermoalkalophilus]
pH optimum: 8 (thermostability tested at) [Bacillus thermoalkalophilus]
Temperature optimum: 70 °C (wild-type enzyme) [Bacillus thermoalkalophilus]; 80 °C (mutants III-1 and III-2) [Bacillus thermoalkalophilus]
Thermal stability: half-lives determined at 75°C, 78°C, 80°C, and 85°C, melting temperatures of mutants III-1 and III-2 determined by differential scanning calorimetry increased by 6.1°C and 11.4°C, respectively, hydrogen bonding, hydrophobic interaction, electrostatic interaction, proper packing, and deamidation predicted as mechanisms for enhanced thermostability in the mutant enzymes [Bacillus thermoalkalophilus]; 78 °C (half-life of mutant III-1 about 20 times greater than half-life of the wild-type at 78°C) [Bacillus thermoalkalophilus]; 80 °C (half-life of mutant III-2 is 568 min, half-life of the wild-type is below 1 min at 80°C) [Bacillus thermoalkalophilus]
Cloning: expressed in Escherichia coli MC1061, His-tagged, wild-type and mutant protein [Bacillus thermoalkalophilus]
Purification: wild-type and mutant enzymes [Bacillus thermoalkalophilus]
Names used: BTMA [Bacillus thermoalkalophilus]; glucan 1,4-alpha-maltohydrolase [Bacillus thermoalkalophilus]; maltogenic amylase [Bacillus thermoalkalophilus]

Lee, C.K.; Le, Q.T.; Kim, Y.H.; Shim, J.H.; Lee, S.J.; Park, J.H.; Lee, K.P.; Song, S.H.; Auh, J.H.; Lee, S.J.; Park, K.H. Enzymatic synthesis and properties of highly branched rice starch amylose and amylopectin cluster (2008), J. Agric. Food Chem., 56, 126-131.
Organisms: Geobacillus stearothermophilus
Protein: amyM (P19531) (maltogenic alpha-amylase precursor, amyM gene)
Natural substrates and products: starch + H2O -> alpha-maltose + ?
Substrates and products: starch + H2O -> alpha-maltose + ? (utilization of BSMA for production of highly branched amylopectin and amylose from enzymatically modified rice starch, branching by transglycosylation mediated by BSMA, increased number of branched side chains in modified amylopectin clusters determined)
Specific activity: kinetic properties determined by amount of reducing sugars, assayed according to the dinitrosalicylic acid method
pH optimum: 6 (assay at, 50 mM sodium citrate buffer)
Temperature optimum: 50 °C (activity assay at); 55 °C (synthesis reaction performed for 12 h using 500 units/g substrate for transgylcosylation)
Cloning: heterogenous expression in Bacillus subtilis host strain ISW1214
Purification: His-tagged protein purified via Ni-NTA colummns
Application: synthesis (production of highly branched amylopectin and amylose from enzymatically modified rice starch)
Names used: BSMA; glucan 1,4-alpha-maltohydrolase; maltogenic amylase

Cho, M.H.; Park, S.E.; Lee, M.H.; Ha, S.J.; Kim, H.Y.; Kim, M.J.; Lee, S.J.; Madsen, S.M.; Park, C.S. Extracellular secretion of a maltogenic amylase from Lactobacillus gasseri ATCC33323 in Lactococcus lactis MG1363 and its application on the production of branched maltooligosaccharides (2007), J. Microbiol. Biotechnol., 17, 1521-1526.
Organisms: Lactobacillus gasseri, Lactobacillus gasseri ATCC 33323
Protein: ATCC33323 [Lactobacillus gasseri, Lactobacillus gasseri ATCC 33323]
Natural substrates and products: starch + H2O -> alpha-maltose + ? [Lactobacillus gasseri, Lactobacillus gasseri ATCC 33323]
Substrates and products: beta-cyclodextrin + H2O -> alpha-maltose + ? (recombinant rLGMA, expressed in Escherichia coli and in Lactococcus lactis MG1363) [Lactobacillus gasseri, Lactobacillus gasseri ATCC 33323]; maltotriose + H2O -> ? (recombinant rLGMA, expressed in Escherichia coli and in Lactococcus lactis MG1363) [Lactobacillus gasseri, Lactobacillus gasseri ATCC 33323]; pullulan + H2O -> alpha-maltose + ? (recombinant rLGMA, expressed in Escherichia coli and in Lactococcus lactis MG1363) [Lactobacillus gasseri, Lactobacillus gasseri ATCC 33323]; starch + H2O -> alpha-maltose + ? (wild-type LGMA and recombinant rLGMA, reaction products determined by thin-layer chromatography and gel filtration) [Lactobacillus gasseri, Lactobacillus gasseri ATCC 33323]
Specific activity: catalytic activity of wild-type LGMA and recombinant rLGMA tested in liquid and solid media, kinetic properties determined by amount of reducing sugars, assayed according to the dinitrosalicylic acid method, reaction at pH 6.5 for 13.5 h at 50°C, yields of 53.1% obtained [Lactobacillus gasseri]
Localisation: extracellular (secretion) [Lactobacillus gasseri]
Source tissue: culture fluid (activity tested in both, liquid and solid media) [Lactobacillus gasseri]
Molecular weight: 65000 Da (SDS-PAGE, difference in molecular masses due to the presence of the six-histidine tag and two additional amino acids) [Lactobacillus gasseri]; 66630 Da (deduced from sequence) [Lactobacillus gasseri]
pH optimum: 5 (recombinant rLGMA) [Lactobacillus gasseri]
Temperature optimum: 55 °C (recombinant rLGMA) [Lactobacillus gasseri]
Cloning: amplified in Escherichia coli DH5alpha, heterogenous expression in Lactococcus lactis MG1363, P170 expression system for production of recombinant LGMA [Lactobacillus gasseri]
Purification: His-tagged recombinant protein purified via Ni-NTA colummns [Lactobacillus gasseri]
Application: synthesis (production of branched maltooligosaccharide) [Lactobacillus gasseri]
Names used: glucan 1,4-alpha-maltohydrolase [Lactobacillus gasseri]; LGMA [Lactobacillus gasseri]; maltogenic amylase [Lactobacillus gasseri]

Mabrouk, S.B.; Messaoud, E.B.; Ayadi, D.; Jemli, S.; Roy, A.; Mezghani, M.; Bejar, S. Cloning and sequencing of an original gene encoding a maltogenic amylase from Bacillus sp. US149 strain and characterization of the recombinant activity (2008), Mol. Biotechnol., 38, 211-219.
Organisms: Bacillus sp. (in: Bacteria), Bacillus sp. (in: Bacteria) US149
Protein: ma (A7DWA8) (ma gene; US149) [Bacillus sp. (in: Bacteria), Bacillus sp. (in: Bacteria) US149]
Natural substrates and products: starch + H2O -> alpha-maltose + ? (maltogenic amylase from Bacillus sp.) [Bacillus sp. (in: Bacteria), Bacillus sp. (in: Bacteria) US149]
Substrates and products: beta-cyclodextrin + H2O -> alpha-maltose + glucose (substrate determination for recombinant enzyme MAUS149) [Bacillus sp. (in: Bacteria), Bacillus sp. (in: Bacteria) US149]; pullulan + H2O -> alpha-maltose + ? (substrate determination for recombinant enzyme MAUS149) [Bacillus sp. (in: Bacteria), Bacillus sp. (in: Bacteria) US149]; starch + H2O -> alpha-maltose + ? (substrate determination for recombinant enzyme MAUS149) [Bacillus sp. (in: Bacteria), Bacillus sp. (in: Bacteria) US149]
Specific activity: kinetic mechanism for recombinant enzyme MAUS149 shown, determined by measuring the amount of reducing sugars released during incubation with starch using the dinitrosalicylic acid method, substrate concentrations ranging from 1 to 7.5 g/ml for starch and from 0.5 to 4 g/l for cyclodextrin and pullulan [Bacillus sp. (in: Bacteria)]
Localisation: intracellular (recombinant enzyme MAUS149) [Bacillus sp. (in: Bacteria)]
Subunits: dimer (2 * 67500, SDS-PAGE) [Bacillus sp. (in: Bacteria)]
Molecular weight: 67500 Da (each of the two subunits of the dimer) [Bacillus sp. (in: Bacteria)]; 135000 Da (SDS-PAGE, gel filtration) [Bacillus sp. (in: Bacteria)]
pH optimum: 6.5 (maximal activity, effect of pH on activity studied at 40°C using 50 mM buffers with different pH values ranging from 3.5 to 10) [Bacillus sp. (in: Bacteria)]
pH range: 5-9.5 (more than 80% of enzyme activity retained at pH ranges from 5 to 7, recombinant maltogenic amylase stable at pH ranging from 5 to 9.5 and mainly between 6 and 8) [Bacillus sp. (in: Bacteria)]
Temperature optimum: 40 °C (maximal activity, effect of temperature on activity investigated in a 50 mM sodium phosphate buffer at pH 6.5 using different temperatures ranging from 10°C to 60°C) [Bacillus sp. (in: Bacteria)]
Temperature range: 10-60 °C (kinetics shown, more than 50% of activity retained at the temperature range of 1050°C, rapid decrease in activity above 60°C) [Bacillus sp. (in: Bacteria)]
pH stability: determined in different buffers ranging from pH 5 to pH 10 for 12 h at 4°C followed by activity assay [Bacillus sp. (in: Bacteria)]
Thermal stability: kinetics shown, stable at 45°C for 90 min, half-life duration of 18 min at 55°C [Bacillus sp. (in: Bacteria)]
Cloning: expressed in Escherichia coli DH5alpha using expression vectors pBMS1-4, open reading frame of 1749 bp encoding a protein of 582 residues, low sequence similarity of 60% to maltogenic amylase of Thermus sp., four known conserved regions at position 241 to 246, 324 to 331, 355 to 360, and 418 to 423 identified [Bacillus sp. (in: Bacteria)]
Purification: recombinant protein, from cell crude extracts with a yield of 23% [Bacillus sp. (in: Bacteria)]
Names used: glucan 1,4-alpha-maltohydrolase [Bacillus sp. (in: Bacteria)]; maltogenic amylase [Bacillus sp. (in: Bacteria)]

Jones, A.; Lamsa, M.; Frandsen, T.P.; Spendler, T.; Harris, P.; Sloma, A.; Xu, F.; Nielsen, J.B.; Cherry, J.R. Directed evolution of a maltogenic alpha-amylase from Bacillus sp. TS-25 (2008), J. Biotechnol., 134, 325-333.
Organisms: Bacillus sp. (in: Bacteria), Bacillus sp. (in: Bacteria) TS-25
Protein: TS-25 [Bacillus sp. (in: Bacteria), Bacillus sp. (in: Bacteria) TS-25]
Natural substrates and products: amylopectin + H2O -> maltose + maltotriose (product: wild-type enzyme produces 93% maltose (2 homomers) and 5% maltotriose compared to 66% maltose and 20% maltotriose of mutant F188L/D261G/T288P) [Bacillus sp. (in: Bacteria), Bacillus sp. (in: Bacteria) TS-25]
Substrates and products: amylopectin + H2O -> maltose + maltotriose (product: wild-type enzyme produces 93% maltose (2 homomers) and 5% maltotriose compared to 66% maltose and 20% matotriose of mutant F188L/D261G/T288P) [Bacillus sp. (in: Bacteria), Bacillus sp. (in: Bacteria) TS-25]
Variants: D30A/K40R/D261G (Novamyl variant NM398, similar to wild-type at pH 4.0) [Bacillus sp. (in: Bacteria)]; D30A/K40R/D261G (variant NM398, medium thermotolerance due to D261G mutation) [Bacillus sp. (in: Bacteria)]; F188L/D261G/T288P (Novamyl variant NM447, outperform wild-type Novamyl in bread at pH 4.3. Wild-type Novamyl requires a nearly 30fold protein dosage increase over NM447 to obtain anti-staling bread properties. NM447 appears to have a broad pH functionality profile and performs better than wild-type Novamyl in standard bread to pH 5.9. It seems to be be generally tehrmally stabilized, both at pH 4.0 and 5.0.) [Bacillus sp. (in: Bacteria)]; F188L/D261G/T288P (variant NM447, most thermotolerant, probably due to F188L mutation, but reduced activity, medium thermotolerance due to D261G mutation, improved anti-staling performance in application test, about 70% activity retained after incubation at 80°C at pH 4.3 for 25 min) [Bacillus sp. (in: Bacteria)]; mutagenesis is induced by error-prone PCR, mutagenic fragments screened for thermostable variants (80°C) at low pH 4.3, most thermostable variants show a decreased activity to the wild-type enzyme [Bacillus sp. (in: Bacteria)]; N115D/F188L (Novamyl variant NM319, similar to wild-type at pH 4.0, at pH 5.5 the variant outperform wild-type Novamyl, significantly more thermally stable that wild-type) [Bacillus sp. (in: Bacteria)]; N115D/F188L (variant NM319, most thermotolerant, probably due to F188L mutation, but reduced activity, improved anti-staling performance in application test, about 40% activity retained after incubation at 80°C at pH 4.3 for 25 min) [Bacillus sp. (in: Bacteria)]; T142A (Novamyl variant NM326, similar to wild-type at pH 4.0) [Bacillus sp. (in: Bacteria)]; T142A (variant NM326, inducing 20% activity increase and 50% thermal stability increase) [Bacillus sp. (in: Bacteria)]; T142A/D261G/N327S/K425E/K520R/N5951 (variant NM404, medium thermotolerance due to D261G mutation) [Bacillus sp. (in: Bacteria)]; T142A/D261G/N327S/K425E/K520R/N595I (Novamyl variant NM404, similar to wild-type at pH 4.0) [Bacillus sp. (in: Bacteria)]
pH optimum: 4 (or pH 5.0, assay at) [Bacillus sp. (in: Bacteria)]; 5 (or pH 4.0, assay at) [Bacillus sp. (in: Bacteria)]
Temperature optimum: 60 °C (assay at) [Bacillus sp. (in: Bacteria)]
Thermal stability: NM404 and NM398 has modest improvements in thermal stability, whereas NM326 shows no significant improvement in thermal stability [Bacillus sp. (in: Bacteria)]; 64 °C (Tm of Novamyl wild-type at pH 4.0) [Bacillus sp. (in: Bacteria)]; 75 °C (Tm of variant NM447 at pH 4.0) [Bacillus sp. (in: Bacteria)]; 80 °C (the variants NM447 and NM319 retain 67 and 40% specific activity following a 25-min incubation, respectively) [Bacillus sp. (in: Bacteria)]; 83 °C (Tm of Novamyl wild-type at pH 5.0) [Bacillus sp. (in: Bacteria)]; 88 °C (TD of variant NM447 at pH 4.0, an increase of 10°C relative to the wild-type Novamyl) [Bacillus sp. (in: Bacteria)]; 95 °C (Tm of variant NM447 at pH 5.0) [Bacillus sp. (in: Bacteria)]
Cloning: Novamyl libraries are iniatially made in Escherichia coli, then shuttled and expressed in the screen host Bacillus subtilis. The variants NM319, NM326, NM398, NM404, and NM447 are grown in fermenters, and the expressed enzymes are purified and tested for anti-staling properties in standard bread pH 5.5-5.9 and/or bread at sourdough (pH 4.0-4.3) [Bacillus sp. (in: Bacteria)]; shuffled libraries of Novamyl are produced in in Escherichia coli, shuttled to screening host B. subtilis strain A164 delta 5, plasmid pHP13amp [Bacillus sp. (in: Bacteria)]
Purification: mutagenic PCR fragment purification with Quiaquick Gel Extract kit, and agarose electrophoresis, then cloned into plasmid pHP13amp, fermentation in bioreactors, enzyme variants purified on alpha-cyclodextrin coupled to agarose column, corroborated by SDS-PAGE [Bacillus sp. (in: Bacteria)]; recombinant protein, the variants NM319, NM326, NM398, NM404, and NM447 are grown in fermenters and the expressed enzymes are purified [Bacillus sp. (in: Bacteria)]
Application: food industry (Novamyl is currently used in the baking industry as an anti-staling agent in breads at neutral or near neutral pH. It is rapidly inactivated during the baking process. Relative to the Novamyl wild-type the variants exhibit more than 10°C increase in thermal stability at pH 4.5, improving the anti-staling effect) [Bacillus sp. (in: Bacteria)]; food industry (wild-type enzyme is not thermostable at low pH as encountered in recipes such as sourdough and rye dough, recombined variants increase thermal stability more than 10°C at pH 4.0-4.5, application test is performed with wheat flour dough at pH 5.5-5.9 and sourdough at pH 4.0-4.3 baked at 230°C for 22 min, firmness and elasticity tested at days 1, 3, and 7 after baking and vacuum packing) [Bacillus sp. (in: Bacteria)]
Names used: maltogenic alpha-amylase [Bacillus sp. (in: Bacteria)]; NM319 (Novamyl variant) [Bacillus sp. (in: Bacteria)]; NM326 (Novamyl variant) [Bacillus sp. (in: Bacteria)]; NM398 (Novamyl variant) [Bacillus sp. (in: Bacteria)]; NM404 (Novamyl variant) [Bacillus sp. (in: Bacteria)]; NM447 (Novamyl variant) [Bacillus sp. (in: Bacteria)]; Novamyl [Bacillus sp. (in: Bacteria)]; Novamyl (trade name) [Bacillus sp. (in: Bacteria)]

Goesaert, H.; Leman, P.; Bijttebier, A.; Delcour, J.A. Antifirming effects of starch degrading enzymes in bread crumb (2009), J. Agric. Food Chem., 57, 2346-2355.
Organisms: Geobacillus stearothermophilus
Natural substrates and products: amylopectin + H2O -> fragments of amylopectin + dextrin (main depolymerization of outer amylopectin branches; product: mainly short amylopectin chains from degradation of outer branches, inhibiting amylopectin retrogradation, and therefore, amorphous starch network and week amylose network of freshly baked bread are retained)
Substrates and products: amylopectin + H2O -> fragments of amylopectin (main depolymerization of outer amylopectin branches; product: mainly short amylopectin chains from degradation of outer branches, inhibiting amylopectin retrogradation, and therefore, amorphous starch network and week amylose network of freshly baked bread are retained)
Thermal stability: 210 °C (baking at 210°C for 40 min leaves the enzyme active)
Application: food industry (impact on crumb texture, and amylopectin recrystallization: reduction of bread firmness increase during storage compared to control or other amylases, bread firmness is slightly increased at day 0, firmness at day 6 is 9.00, 7.15, and 4.40 N (compared to 16.85 N in control) for BStA dosages of 5.05, 10.1, and 20.2 enzyme units/g flour, respectively, though highest dosage leads to sticky dough and low resilience. Enzyme unit = amount of enzyme releasing 1 micromol maltose/minute at 40°C, pH 6.0, 100 mM sodium maleate buffer with 5.0 mM CaCl2. BStA almost completely suppresses amylopectin recrystallization. Hot water extractable dextrin content is increased largely by BStA)
Names used: BSTA; maltogenic alpha-amylase

Oh, S.W.; Jang, M.U.; Jeong, C.K.; Kang, H.J.; Park, J.M.; Kim, T.J. Modulation of hydrolysis and transglycosylation activity of Thermus maltogenic amylase by combinatorial saturation mutagenesis (2008), J. Microbiol. Biotechnol., 18, 1401-1407.
Organisms: Thermus sp.
Natural substrates and products: acarbose + H2O -> glucose + acarviosine-glucose; alpha-(1,4)-glycosidic linked cyclodextrins + H2O -> maltooligosaccharide (main depolymerization of outer amylopectin branches); beta-cyclodextrin + H2O -> maltooligosaccharide; maltotriose + H2O -> isomaltose + isopanose + panose + branched glucooligosaccharides (product: transfer products of transglycosylation); pullulan + H2O -> panose + ?; starch + H2O -> maltooligosaccharide
Variants: A330G/N331C/E332C (F-18, strong reduction of all substrate hydrolyzing activities, lower relative specificity to beta-cyclodextrin and pullulan than to starch and to maltotriose than to acarbose compared to wild-type); A330G/N331G/E332C (C-20, strong reduction of all substrate hydrolyzing activities, lower relative specificity to beta-cyclodextrin and pullulan than to starch and to maltotriose than to acarbose compared to wild-type); A330G/N331G/E332G (G-91, strong reduction of all substrate hydrolyzing activities, higher relative specificity to beta-cyclodextrin than to starch compared to wild-type, lower relative specificity to maltotriose than to acarbose compared to wild-type, transglycosylation: high amount of branched tetraose and pentaose); A330G/N331G/E332S (G-22, strong reduction of all substrate hydrolyzing activities, lower relative specificity to beta-cyclodextrin and pullulan than to starch and to maltotriose than to acarbose compared to wild-type); A330G/N331P/E332G (C-43, strong reduction of all substrate hydrolyzing activities, lower relative specificity to beta-cyclodextrin and pullulan than to starch and to maltotriose than to acarbose compared to wild-type); A330G/N331V/E332G (G-90, strong reduction of all substrate hydrolyzing activities, lower relative specificity to beta-cyclodextrin and pullulan than to starch and to maltotriose than to acarbose compared to wild-type); A330M/N331G/E332C (B-96, strong reduction of all substrate hydrolyzing activities, lower relative specificity to beta-cyclodextrin and pullulan than to starch and to maltotriose than to acarbose compared to wild-type); A330S/N331A (F-80, strong reduction of all substrate hydrolyzing activities, higher relative specificity to beta-cyclodextrin and pullulan than to starch compared to wild-type, lower relative specificity to maltotriose than to acarbose compared to wild-type, transglycosylation: high amount of branched tetraose and pentaose); A330S/N331G/E332T (K-37, strong reduction of all substrate hydrolyzing activities, lower relative specificity to beta-cyclodexxtrin and pullulan than to starch and to maltotriose than to acarbose compared to wild-type); Random substitutions of amino acid residues Val329, Ala330, Asn331, and Glu332 that are forming an extra sugar-binding space with combinatorial saturation mutagenesis technique: substrate specificity, hydrolysis pattern, and transglycosylation activity of ThMA are modulated by these mutations. Activity assays with substrates: soluble starch, pullulan, beta-cyclodextrin, maltotriose, and acarbose at 60°C, pH 6.0 sodium-acetate buffer; N331S/E332G (I-69, strong reduction of all substrate hydrolyzing activities, lower relative specificity to beta-cyclodextrin and pullulan than to starch and to maltotriose than to acarbose compared to wild-type); V329A/A330C/N331G/E332V (A-39, strong reduction of all substrate hydrolyzing activities, lower relative specificity to beta-cyclodextrin and pullulan than to starch and to maltotriose than to acarbose compared to wild-type); V329A/A330G/N331V/E332A (G-13, strong reduction of all substrate hydrolyzing activities, lower relative specificity to beta-cyclodextrin and pullulan than to starch and to maltotriose than to acarbose compared to wild-type); V329A/N331L (B-4, strong reduction of all substrate hydrolyzing activities, lower relative specificity to beta-cyclodextrin and pullulan than to starch compared to wild-type); V329C/N331H/E332R (D-3, strong reduction of all substrate hydrolyzing activities, lower relative specificity to beta-cyclodextrin and pullulan than to starch and to maltotriose than to acarbose compared to wild-type); V329F/A330T/N331G/E332W (I-70, strong reduction of all substrate hydrolyzing activities, lower relative specificity to beta-cyclodextrin and pullulan than to starch and to maltotriose than to acarbose compared to wild-type); V329G/A330L/N331V/E332Y (H-16, slightly higher activity with cyclodextrin, pullulan, and starch, reduced activities with maltotriose, and acarbose, lower relative specificity to beta-cyclodextrin and pullulan than to starch and to maltotriose than to acarbose compared to wild-type, similar transglysocylation pattern as wild-type)
Variants: V329I/A330G/N331W (C-56, strong reduction of all substrate hydrolyzing activities, lower relative specificity to beta-cyclodextrin and pullulan than to starch and to maltotriose than to acarbose compared to wild-type); V329S/A330C/N331S/E332P (A-18, strong reduction of all substrate hydrolyzing activities, lower relative specificity to beta-cyclodextrin and pullulan than to starch and to maltotriose than to acarbose compared to wild-type); V329S/A330G/N331D (K-33, strong reduction of all substrate hydrolyzing activities, products of acarbose hydrolization are glucose, maltose, and acarviosine instead of only glucose and carviosine-glucose as in the wild-type reaction, higher relative specificity to beta-cyclodextrin than to starch compared to wild-type, lower relative specificity to maltotriose than to acarbose compared to wild-type, transglycosylation: very little amount of transfer products, with acarbose significant amount of acarviosine and maltose); V329S/A330G/N331G/E332V (E-74, strong reduction of all substrate hydrolyzing activities, lower relative specificity to beta-cyclodextrin and pullulan than to starch and to maltotriose than to acarbose compared to wild-type); V329T/A330C/N331T/E332V (E-50, strong reduction of all substrate hydrolyzing activities, lower relative specificity to beta-cyclodextrin and pullulan than to starch and to maltotriose than to acarbose compared to wild-type)
Cloning: cloning and expression in Escherichia coli MC 1061 with p6xHTMX, transformants grown in Luria-Bertani medium with ampicillin at 37°C
Purification: purification of ThMA variants with N-terminal six-histidines by nickel-nitrilotriacetic acid column chromatography
Application: biotechnology (producing enzymes with modified substrate specificity, hydrolysis, and transglycosilation activities, as a way to produce specific functional carbohydrate materials)
Names used: maltogenic alpha-amylase; Thermus maltogenic amylase (hydrolyzes cyclodextrin faster than starch); ThMA

Li, X.; Li, D.; Yin, Y.; Park, K.H. Characterization of a recombinant amylolytic enzyme of hyperthermophilic archaeon Thermofilum pendens with extremely thermostable maltogenic amylase activity (2010), Appl. Microbiol. Biotechnol., 85, 1821-1830.
Organisms: Thermofilum pendens, Thermofilum pendens Hrk 5 (DSM 2475)
Substrates and products: acarbose + H2O -> acarviosine-glucose + D-glucose [Thermofilum pendens]; alpha-cyclodextrin + H2O -> ? (64.7% activity compared to gamma-cyclodextrin) [Thermofilum pendens]; beta-cyclodextrin + H2O -> ? (78.1% activity compared to gamma-cyclodextrin) [Thermofilum pendens]; gamma-cyclodextrin + H2O -> alpha-maltose + alpha-D-glucose (maximal activity (100%)) [Thermofilum pendens]; maltooligosaccharides G3-G7 show 5.4-24.1% relative activity compared to gamma-cyclodextrin [Thermofilum pendens]; pullulan + H2O -> panose + ? [Thermofilum pendens]; starch + H2O -> alpha-maltose + ? [Thermofilum pendens]
Metals and ions: Al3+ (enzyme activity increases to 146.8% in the presence of 5 mM AlCl3) [Thermofilum pendens]; Ca2+ (enzyme activity increases to 136% in the presence of 5 mM CaCl2) [Thermofilum pendens]; Mg2+ (enzyme activity increases to 130% in the presence of 5 mM CaCl2) [Thermofilum pendens]
Activators (+): DMSO (enzyme activity increases to 136% in the presence of 10% (v/v) DMSO) [Thermofilum pendens]; ethanol (enzyme activity increases to 113% in the presence of 10% (v/v) ethanol) [Thermofilum pendens]; methanol (enzyme activity increases to 104.4% in the presence of 10% (v/v) methanol) [Thermofilum pendens]
Inhibitors (-): Ba2+ (enzyme activity decreases to 77.3% in the presence of 5 mM BaCl2) [Thermofilum pendens]; Cu2+ (enzyme activity decreases to 17% in the presence of 5 mM CuCl2) [Thermofilum pendens]; Fe2+ (enzyme activity decreases to 18.4% in the presence of 5 mM FeSO4) [Thermofilum pendens]; Hg2+ (enzyme activity decreases to 17.5% in the presence of 5 mM HgCl2) [Thermofilum pendens]; Mn2+ (enzyme activity decreases to 50.2% in the presence of 5 mM MnCl2) [Thermofilum pendens]; Zn2+ (enzyme activity decreases to 17.8% in the presence of 5 mM ZnCl2) [Thermofilum pendens]
Specific activity: 91 µmol/min/mg (after 3fold purification, using gamma-cyclodextrin as substrate, at 90°C in 50 mM sodium acetate buffer (pH 5.5), with 5 mM CuCl2) [Thermofilum pendens]; 93.6 µmol/min/mg (after 3fold purification, using gamma-cyclodextrin as substrate, at 90°C in 50 mM sodium acetate buffer (pH 5.5), with 5 mM HgCl2) [Thermofilum pendens]; 95.2 µmol/min/mg (after 3fold purification, using gamma-cyclodextrin as substrate, at 90°C in 50 mM sodium acetate buffer (pH 5.5), with 5 mM ZnCl2) [Thermofilum pendens]; 98.5 µmol/min/mg (after 3fold purification, using gamma-cyclodextrin as substrate, at 90°C in 50 mM sodium acetate buffer (pH 5.5), with 5 mM FeSO4) [Thermofilum pendens]; 177.4 µmol/min/mg (cell extract, using gamma-cyclodextrin as substrate, at 90°C in 50 mM sodium acetate buffer (pH 5.5)) [Thermofilum pendens]; 268.6 µmol/min/mg (after 3fold purification, using gamma-cyclodextrin as substrate, at 90°C in 50 mM sodium acetate buffer (pH 5.5), with 5 mM MnCl2) [Thermofilum pendens]; 413.6 µmol/min/mg (after 3fold purification, using gamma-cyclodextrin as substrate, at 90°C in 50 mM sodium acetate buffer (pH 5.5), with 5 mM BaCl2) [Thermofilum pendens]; 535.1 µmol/min/mg (after 3fold purification, using gamma-cyclodextrin as substrate, at 90°C in 50 mM sodium acetate buffer (pH 5.5)) [Thermofilum pendens]; 558.6 µmol/min/mg (after 3fold purification, using gamma-cyclodextrin as substrate, at 90°C in 50 mM sodium acetate buffer (pH 5.5), with 10% (v/v) methanol) [Thermofilum pendens]; 568.8 µmol/min/mg (after 3fold purification, using gamma-cyclodextrin as substrate, at 90°C in 50 mM sodium acetate buffer (pH 5.5), with 5 mM CoCl2) [Thermofilum pendens]; 592.9 µmol/min/mg (after 3fold purification, using gamma-cyclodextrin as substrate, at 90°C in 50 mM sodium acetate buffer (pH 5.5), with 10% (v/v) DMSO) [Thermofilum pendens]; 604.7 µmol/min/mg (after 3fold purification, using gamma-cyclodextrin as substrate, at 90°C in 50 mM sodium acetate buffer (pH 5.5), with 10% (v/v) ethanol) [Thermofilum pendens]; 695.6 µmol/min/mg (after 3fold purification, using gamma-cyclodextrin as substrate, at 90°C in 50 mM sodium acetate buffer (pH 5.5), with 5 mM MgCl2) [Thermofilum pendens]; 728.8 µmol/min/mg (after 3fold purification, using gamma-cyclodextrin as substrate, at 90°C in 50 mM sodium acetate buffer (pH 5.5), with 5 mM CaCl2) [Thermofilum pendens]; 785.5 µmol/min/mg (after 3fold purification, using gamma-cyclodextrin as substrate, at 90°C in 50 mM sodium acetate buffer (pH 5.5), with 5 mM AlCl3) [Thermofilum pendens]
Subunits: x * 74000, SDS-PAGE [Thermofilum pendens]; x * 74252, calculated from amino acid sequence [Thermofilum pendens]
Molecular weight: 74000 Da (x * 74000, SDS-PAGE) [Thermofilum pendens]; 74252 Da (x * 74252, calculated from amino acid sequence) [Thermofilum pendens]
pH optimum: 5.5 [Thermofilum pendens]
pH range: 5-6.5 (more than 50% of the maximum activity is retained in the range between pH 5.0 and pH 6.5) [Thermofilum pendens]
Temperature optimum: 95 °C [Thermofilum pendens]
Temperature range: 80-105 °C (at 105°C, almost 50% of the maximum activity is detected) [Thermofilum pendens]
Thermal stability: 85-100 °C (purified enzyme is extremely thermostable with a half-life of 60 min at an optimal temperature of 95°C. The enzyme retains about 80% relative activity after 60 min of incubation at 85°C and 90°C, about 50% relative activity after 60 min of incubation at 95°C, and about 25% relative activity after 60 min of incubation at 100°C) [Thermofilum pendens]
Organic solvents: DMSO (enzyme activity increases to 136% in the presence of 10% (v/v) DMSO) [Thermofilum pendens]; Ethanol (enzyme activity increases to 113% in the presence of 10% (v/v) ethanol) [Thermofilum pendens]; Methanol (enzyme activity increases to 104.4% in the presence of 10% (v/v) methanol) [Thermofilum pendens]
Cloning: expressed in Escherichia coli BL21(DE3) cells [Thermofilum pendens]
Purification: Ni-NTA column chromatography [Thermofilum pendens]
Names used: maltogenic amylase [Thermofilum pendens]